# 2-(4'-Chlorophenyl)-3,3-dichloropropenoate
KEGG compound C06646

Properties:
Formula: C9H5Cl3O2
Exact mass: 249.9355
Mol weight: 251.49

Reactions:
6-Oxo-2-hydroxy-7-(4'-chlorophenyl)-3,8,8-trichloroocta-2E,4E,7E-trienoate + H2O <=> 2-(4'-Chlorophenyl)-3,3-dichloropropenoate + 2-Hydroxy-3-chloropenta-2,4-dienoate (R05363, EC 3.7.1.-)
2-(4'-Chlorophenyl)-3,3-dichloropropenoate <=> 4-Chlorophenylacetate (R05474)
2-(4'-Chlorophenyl)-3,3-dichloropropenoate <=> 4-Chloroacetophenone (R05480)

Pathways:
Dioxin degradation (map00621)
Microbial metabolism in diverse environments (map01120)
Degradation of aromatic compounds (map01220)

Cross-references:
PubChem: 8872
NIKKAJI: J1.243.414F
